L-leucine biosynthesis in Chromohalobacter israelensis (strain ATCC BAA-138 / DSM 3043 / CIP 106854 / NCIMB 13768 / 1H11) (Chromohalobacter salexigens)

Class: Amino-acid biosynthesis

Sub-pathway: L-leucine from 3-methyl-2-oxobutanoate
Step 2 of 4: 3-isopropylmalate dehydratase small subunit, gene leuD (Csal_2452), UniProt Q1QUQ9, EC 4.2.1.33
  (2R,3S)-3-isopropylmalate = (2S)-2-isopropylmalate [RHEA:32287]
  Evidence for the pathway: by sequence model
Step 3 of 4: 3-isopropylmalate dehydrogenase, gene leuB (Csal_2451), UniProt Q1QUR0, EC 1.1.1.85
  (2R,3S)-3-isopropylmalate + NAD(+) = 4-methyl-2-oxopentanoate + CO2 + NADH [RHEA:32271]
  Cofactors: Mg(2+), Mn(2+)
  Location: Cytoplasm
  Evidence for the pathway: by sequence model
